Nitric oxide stimulates guanylate cyclase

Organism: Homo sapiens
Source: Reactome R-HSA-392154

Part of: Platelet homeostasis
Sub-pathways:
- cGMP effects

Nitric Oxide (NO) inhibits smooth muscle cell proliferation and migration, oxidation of low-density lipoproteins, and platelet aggregation and adhesion. It can stimulate vasodilatation of the endothelium, disaggregation of preformed platelet aggregates and inhibits activated platelet recruitment to the aggregate. NO is synthesized from L-arginine by a family of isoformic enzymes known as nitric oxide synthase (NOS). Three isoforms, namely endothelial, neuronal, and inducible NOS (eNOS, nNOS, and iNOS, respectively), have been identified. The eNOS isoform is found in the endothelium and platelets. NO regulation of cyclic guanosine-3,5-monophosphate (cGMP), via activation of soluble guanylate cyclase, is the principal mechanism of negative control over platelet activity. Defects in this control mechanism have been associated with platelet hyperaggregability and associated thrombosis.
Evidence (PubMed): 18327704, 16319917, 12881475

Steps in order:

Step 1. Nitric Oxide Synthase (NOS) produces Nitric Oxide (NO)
Nitric oxide synthase (NOS) produces NO from L-arginine. There are three isoforms of NOS, endothelial, neuronal and inducible (eNOS, nNOS, and iNOS) (Alderton WK et al. 2001). The three isozymes are regulated differentially. eNOS and nNOS, which are constitutively expressed in certain cells, are activated by he binding of calcium (Ca2+) and calmodulin (Alderton WK et al. 2001; Feng C 2012). iNOS is induced in response to immunostimulatory signals and once synthesized, iNos is constitutively active (Alderton WK et al. 2001; Aktan F 2004; Pautz A et al. 2010). NO produced by NOS acts as a signalling molecule by diffusing across cell membranes to activate soluble guanylate cyclase (sGC).
Equation: NADPH + L-Arg + O2 → NO + L-Citrulline + NADP+
Location: cytosol
Catalysed by: NOS1,2,3, nitric-oxide synthase activity (EC 1.14.13.39)
Where:
  L-Arg = L-argininium(1+)
  NO = nitric oxide
  L-Citrulline = L-citrulline zwitterion
  NOS1,2,3 = any of NOS1, NOS3, NOS2
Evidence (PubMed): 15172174, 22523434, 20438856, 11463332, 19089323
Leads to: step 2
Leads on, in another pathway, to: Nitric oxide diffuses into the phagosome (in ROS and RNS production in phagocytes); Superoxide and nitric oxide react to peroxynitrite (in ROS and RNS production in phagocytes); Nitric oxide oxidizes to nitrosyl ion (in ROS and RNS production in phagocytes); Superoxide and nitric oxide react to peroxynitrite in the phagosome (in ROS and RNS production in phagocytes)

Step 2. NO binds to Guanylate Cyclase
Soluble guanylate cyclase (sGC) is a heterodimeric hemoprotein that selectively binds Nitric Oxide (NO). NO binding stimulates the synthesis of cGMP, which then binds to phosphodiesterases (PDE), ion-gated channels, and cGMP-dependent protein kinases (cGK) to regulate several physiological functions including vasodilation, platelet aggregation and neurotransmission.
Equation: NO + Guanylate cyclase, soluble → Guanylate cyclase:NO
Location: cytosol
Where:
  Guanylate cyclase, soluble = complex of Guanylate cyclase soluble subunit alpha, 2 Mg2+, Guanylate cyclase soluble subunit beta
  Guanylate cyclase soluble subunit alpha = any of GUCY1A2, GUCY1A3 (GUCY1A1)
  Guanylate cyclase soluble subunit beta = any of GUCY1B3 (GUCY1B1), GUCY1B2
  Guanylate cyclase:NO = complex of NO, Guanylate cyclase, soluble
Evidence (PubMed): 19089323
Leads to: step 3

Step 3. Soluble guanylate cyclase converts GTP to cGMP
Soluble guanylate cyclase (sGC) is a heterodimeric hemoprotein that selectively binds Nitric Oxide (NO). NO binding stimulates the synthesis of cGMP, which then binds to phosphodiesterases (PDE), ion-gated channels, and cGMP-dependent protein kinases (cGK) to regulate several physiological functions including vasodilation, platelet aggregation and neurotransmission.
Equation: GTP → cGMP + PPi
Location: cytosol
Catalysed by: Guanylate cyclase:NO, guanylate cyclase activity (EC 4.6.1.2)
Activated by: NO | Guanylate cyclase:CO | NO:sGC:cinaciguat | NO:sGC:sGC stimulators
Where:
  cGMP = 3',5'-cyclic GMP(1-)
  Guanylate cyclase:CO = complex of Guanylate cyclase, soluble, CO
  CO = carbon monoxide
  NO:sGC:cinaciguat = complex of Guanylate cyclase:NO, cinaciguat
  cinaciguat = cinaciguat [Guide to Pharmacology:5168]
  NO:sGC:sGC stimulators = complex of sGC stimulators, Guanylate cyclase:NO
  sGC stimulators = any of BAY412272, ataciguat, IW-1973, Adempas, vericiguat, YC-1
  BAY412272 = BAY412272 [Guide to Pharmacology:5146]
  ataciguat = ataciguat [Guide to Pharmacology:5141]
  IW-1973 = praliciguat [Guide to Pharmacology:9900]
  Adempas = riociguat [Guide to Pharmacology:5257]
  vericiguat = vericiguat [Guide to Pharmacology:10010]
  YC-1 = YC-1 [Guide to Pharmacology:5291]
Evidence (PubMed): 19089323
Leads on, in another pathway, to: cGMP is degraded by PDEs (in cGMP effects); cGMP stimulates Protein Kinase G (in cGMP effects)

Genes (sub-pathways included) (23): GUCY1A1, GUCY1A2, GUCY1B1, GUCY1B2, IRAG1, ITPR1, KCNMA1, KCNMB1, KCNMB2, KCNMB3, KCNMB4, NOS1, NOS2, NOS3, PDE10A, PDE11A, PDE1A, PDE1B, PDE2A, PDE5A, PDE9A, PRKG1, PRKG2